Canonical and non-canonical pathways of TGFB signaling
Toward Regulatory Effects of Curcumin on Transforming Growth Factor-Beta Across Different Diseases: A Review. Milad Ashrafizadeh, et al. Front Pharmacol. 2020;11:585413. PMC7767860, F2

The canonical and non-canonical pathways of TGF-β signaling. Smads are key executers in TGF-b signaling that regulate expression of target genes by translocating into nucleus. In non-canonical pathway, in addition to Smads, other moleculra pathways such as PI3K, MAPK and Ras are involved.

Candidate Homo sapiens genes, from OCR of the figure and alias matching: SMAD2, SMAD4, SMAD3, SMAD1, SMAD5, SMAD6, SMAD7, MTOR, SKI
